Ligand: Igfl3
Organism: Mus musculus

Receptors in cell-cell communication lists:
Igflr1 (IGF-like family receptor 1): listed by Baccin 2020, Cain 2020, CellChatDB v2, LIANA mouse consensus; IGF signalling; secreted signaling; secreted ligand; curators' verdict: not expressed; PMID 21454693